NSE1 (SGD:S000003997)
GO-CAM causal activity model. Organism: Saccharomyces cerevisiae S288C.

Annotated activities:
- NSE1 acts in DNA repair [PMID 15738391]
- NSE1 acts in DNA damage tolerance [PMID 17923688]
- NSE1 has zinc ion binding [PMID 30358795]
Other statements:
- NSE1 (contributes to SUMO transferase activity (input SMC5; input YKU70)) [PMID 15738391]
- NSE1 (located in nucleus) [PMID 11927594]
- NSE1 (part of Smc5-Smc6 complex) [PMID 15738391]